799-TRI-CIS-NEUROSPORENE (cpd28676) in ModelSEED biochemistry

formula C40H58, charge 0, mass 538.898

Formed in:
- 99-DI-CIS-ZETA-CAROTENE <=> 2 H+ + 799-TRI-CIS-NEUROSPORENE (rxn37819)
Consumed in:
- 799-TRI-CIS-NEUROSPORENE <=> 2 H+ + 7997-TETRA-CIS-LYCOPENE (rxn37820)